Kinetic measurements of one enzymatic reaction
Baliospermum montanum: (S)-hydroxynitrile lyase (EC 4.1.2.47), bmhnl (D1MX73). Source: S-selective hydroxynitrile lyase from a plant Baliospermum montanum: molecular characterization of recombinant enzyme (PMID 21352863).
  - forward direction; tissue leaf; rate law Michaelis-Menten; recombinant; pH 4, 25 °C; kcat 28.1 s^-1, Vmax 0.0009533 mol s^-1 g^-1, kcat/Km(3-Methoxybenzaldehyde) 2870 M^-1 s^-1, Km(3-Methoxybenzaldehyde) 0.0098 M

Reaction: Cyanide + 3-Methoxybenzaldehyde <-> (2S)-Hydroxy-(3-methoxyphenyl)acetonitrile (SABIO-RK)